Regulog: NagC - Pasteurellales
Species: Pasteurellales
Database: RegPrecise 3
Biological process: N-acetylglucosamine utilization
Effector: N-acetylglucosamine-6-phosphate
Regulator family: ROK
Regulator type: Transcription factor
Regulation mode: repressor
Genomes: Pasteurella multocida subsp. multocida str. Pm70 (14 genes); Aggregatibacter aphrophilus NJ8700 (8 genes)
Most common sites: TTTTTTTAAATAGACAAAAAA, TTATTTTTTAGTTAAAAAAAA, TTTTTTTGCATTATAAAATAA, TTATTTTCCCATAAAAAATAA, TTATTTTTCAGAAAAAAATAA, TTATTTTATAATGCAAAAAAA

Regulated gene orthologs, most conserved first:
- znuA (Zinc ABC transporter, periplasmic-binding protein ZnuA): 2 of 2 genomes (PM0926, NT05HA_1414)
- nagE (PTS system, N-acetylglucosamine-specific IIA component (EC 2.7.1.69) / PTS system, N-acetylglucosamine-specific IIB component (EC 2.7.1.69) / PTS system, N-acetylglucosamine-specific IIC component (EC 2.7.1.69)): 2 of 2 genomes (PM0876, NT05HA_0540)
- rpmE1 (50S ribosomal protein L31): 2 of 2 genomes (PM0220, NT05HA_1390)
- ptsH (Phosphocarrier protein of PTS system): 2 of 2 genomes (PM0898, NT05HA_0617)
- ptsI (Phosphoenolpyruvate-protein phosphotransferase of PTS system (EC 2.7.3.9)): 2 of 2 genomes (PM0897, NT05HA_0618)
- crr (PTS system, glucose-specific IIA component (EC 2.7.1.69)): 2 of 2 genomes (PM0896, NT05HA_0619)
- omp (Outer membrane receptor protein): 2 of 2 genomes (PM1282, NT05HA_2308)
- gdhA (NADP-specific glutamate dehydrogenase (EC 1.4.1.4)): 1 of 2 genomes (PM0043)
- nagB (Glucosamine-6-phosphate deaminase (EC 3.5.99.6)): 1 of 2 genomes (PM0875)
- nagA (N-acetylglucosamine-6-phosphate deacetylase (EC 3.5.1.25)): 1 of 2 genomes (PM0874)
- exbB (Biopolymer transport protein ExbB): 1 of 2 genomes (PM1186)
- exbD (Biopolymer transport protein ExbD/TolR): 1 of 2 genomes (PM1187)
- tonB (Periplasmic binding protein TonB): 1 of 2 genomes (PM1188)
- rpmJ1 (ribosomal protein L36): 1 of 2 genomes (NT05HA_1389)
